MNXR145311: isopentenyl diphosphate isomerase (type3)

Reaction: dimethylallyl diphosphate (MNXM132) + NADP(+) (MNXM5) + Coenzyme ferredoxin 420-2 (reduced) (MNXM89983) = oxidized coenzyme F420-2 (MNXM1364226) + NADPH (MNXM738702) + isopentenyl diphosphate (MNXM83)
Not balanced or not checked.

The same reaction in each source database:
- ModelSEED rxn10565 (isopentenyl diphosphate isomerase (type3); IPDDI3y): NADPH + H+ + Isopentenyldiphosphate + coenzyme ferredoxin 420-2 (oxidized) = NADP + DMAPP + coenzyme ferredoxin 420-2 (reduced)
